# Bowdichione
KEGG compound C10202

## Properties
Formula: C16H10O6
Exact mass: 298.0477
Mol weight: 298.25

## Classification
Lipids > PK  Polyketides > PK12 Flavonoids > PK1208 Isoflavans
Phytochemical compounds > Flavonoids > Isoflavonoids > Isoflavones

## Cross-references
CAS: 53774-75-7
PubChem: 12388
ChEBI: 3162
LIPIDMAPS: LMPK12080050
KNApSAcK: C00002511
NIKKAJI: J10.836G
